Organism: Methanosarcina thermophila

Sub-pathway: UMP from orotate
Step 2 of 2: Orotidine 5'-phosphate decarboxylase, gene pyrF, UniProt Q977X5, EC 4.1.1.23
  orotidine 5'-phosphate + H(+) = UMP + CO2 [RHEA:11596]
  Function: Catalyzes the decarboxylation of orotidine 5'-monophosphate (OMP) to uridine 5'-monophosphate (UMP).
  Evidence for the pathway: by sequence model

Pathway: UMP biosynthesis via de novo pathway (pyrimidine metabolism) in Methanosarcina thermophila.
